BLTP3A
Organism: Homo sapiens
Identifier: Q6BDS2
Protein name: Bridge-like lipid transfer protein family member 3A

Regulation collected from pathway and interaction resources:
Signalling regulators without a cited paper, each activates BLTP3A: E2F1 [Wang]
TP53 (Cellular tumor antigen p53) induces transcription of BLTP3A [TRRUST, DoRothEA confidence D; PMID 18220474]

Intercellular roles and location: intracellular